phytosterol biosynthesis (plants) (part 2 of 2)

Organisms with evidence: Zea mays, Glycine max, Arabidopsis thaliana, Zea mays
Source: PlantCyc 17.0

Reactions in order (part 2 of 2):
10. (24Z)-24-ethylidenelophenol + a ferrocytochrome b5 + dioxygen + H+ => (24Z)-4α-carboxy-stigmasta-7,24(24^1)-dien-3β-ol + a ferricytochrome b5 + H2O (EC 1.14.18.11; RXN-19723)
   no enzyme is linked to this step in the database
11. (24Z)-4α-carboxy-stigmasta-7,24(24^1)-dien-3β-ol + NAD+ => avenastenone + NADH + CO2 (EC 1.1.1.418; RXN-11938)
   enzyme: 4α-carboxy-stigmasta-7,24(24^1)-dien-3β-ol dehydrogenase/C4-decarboxylase [Arabidopsis thaliana], encoded by AT3BETAHSD/D2 (AT2G26260); evidence: PMID 16835224. Note: The bifunctional Arabidopsis protein encoded by gene 3β-HSD/D2 was shown to complement the yeast strain erg26 deficient in Erg26p which requires ergosterol or cholesterol supplementation for viability. Note: the last seven terminal amino acids of the cloned sequence were replaced with the KKID sequence for efficient targeting of the recombinant protein to the Saccharomyces ER. The activity of the enzyme was also assessed by partial purification of the recombinant protein in the form of microsomal preparations. NAD+ was used a cofactor. A variety of substrates were assayed. It was determined that the enzyme could catalyze both the dehydrogenation and decarboxylation of a number of 3β-hydroxy-4-carboxysterols leading to the formation of their corresponding 3-oxo-C4-decarboxylated products. In addition, it was assessed that the 3-α-configuration was dehydrogenated although with a 50-fold lower activity than its 3β epimer.
   enzyme: 4α-carboxy-stigmasta-7,24(24^1)-dien-3β-ol dehydrogenase/C4-decarboxylase [Arabidopsis thaliana], encoded by AT3BETAHSD/D1 (AT1G47290); evidence: PMID 16835224. Note: The bifunctional Arabidopsis protein encoded by gene 3β-HSD/D1 was shown to complement the yeast strain erg26 deficient in Erg26p which requires ergosterol or cholesterol supplementation for viability. Note: the last seven terminal amino acids of the cloned sequence were replaced with the KKID sequence for efficient targeting of the recombinant protein to the Saccharomyces ER. The activity of the enzyme was also assessed by partial purification of the recombinant protein in the form of microsomal preparations. NAD+ was used a cofactor. A variety of substrates were assayed. It was determined that the enzyme could catalyze both the dehydrogenation and decarboxylation of a number of 3β-hydroxy-4-carboxysterols leading to the formation of their corresponding 3-oxo-C4-decarboxylated products. In addition, it was assessed that the 3-α-configuration was dehydrogenated although with a 50-fold lower activity than its 3β epimer.
   enzyme: 4α-carboxy-stigmasta-7,24(24^1)-dien-3β-ol 3-dehydrogenase [Solanum lycopersicum], encoded by 3βHSD-2 (101256443); located in endoplasmic reticulum membrane; evidence: PMID 25217510, 28005066, 21902244. Note: Using an combined approach of transcript co-expression of the first committed cholesterogenesis enzyme in tomato, i.e. the sterol side chain reductase 2 encoded by SSR2 as probe and proteomics data obtained from tomato fruit, skin and flesh tissue corroborating the transcriptome data, resulted in the identification of gene candidates involved in both cholesterol biosynthesis (plants) and phytosterol biosynthesis (plants). Following the formation of 4α,14α-dimethyl-cholesta-8-enol as the first product of the C4-demethylation enzyme complex the following step is carried out by a 3β-hydroxysteroid/C4-decarboxylase 2 (3βHSD2). Employing virus induced silencing (VIGS) on the 3β-hydroxysteroid/C4-decarboxylase 2 encoded by 3βHSD2 showed a significantly reduction of cholesterol and one of the prevalent steroidal glycoalkaloids in ripe tomato fruits, i.e. esculeoside B, but also some sterol intermediates of the phytosterol biosynthesis (plants). This result indicates the involvement of the 3βHSD2 encoded protein in cholesterogenesis acting as (3β,9β)-4α-demethyl-4α-carboxy-9,19-cyclolanost-3-ol 3-dehydrogenase and 4α-carboxy-5α-cholest-7-en-3β-ol 3-dehydrogenase, forming 31-norcycloartanone and lathosterone, respectively. Because of the diminished formation of phytosterol biosynthetic intermediates in 3βHSD2 silenced tomato plants such as sitosterol, isofucosterol, and avenasterol it appears that the 3βHSD2 encoded protein may also act in the phytosterol biosynthesis (plants). Taking this under consideration the 3βHSD2 encoded protein in coordination with a different tomato sterol methyl oxidase (SMO1) may also catalyze the conversion of 4α-carboxy-4β,14α-dimethyl-9β,19-cyclo-5α-ergost-24(24^1)-en-3β-ol to cycloeucalenone and with SMO2 the catalysis of episterone from 4α-carboxy-ergosta-7,24(24^1)-dien-3β-ol and avenastenone from 4α-carboxy-stigmasta-7,24(24^1)-dien-3β-ol, respectively. The tomato genome contains two 3β-hydroxysteroid/C4-decarboxylases encoded by 3βHSD1 and 2 which are grouped in different clades of the phylogenetic tree. Metabolic profiling of 3βHSD silenced plants indicate, that the two proteins overlap steroidal pathways, but act primarily either in cholesterol biosynthesis (plants) (3βHSD2) or phytosterol biosynthesis (plants) (3βHSD1).
   enzyme: 4α-carboxy-stigmasta-7,24(24^1)-dien-3β-ol 3-dehydrogenase [Nicotiana benthamiana], encoded by 3βHSD; evidence: PMID 25217510, 28005066, 21902244, 16835224. Note: Using an combined approach of transcript co-expression of the first committed cholesterogenesis enzyme in tomato, i.e. the sterol side chain reductase 2 encoded by SSR2 as probe and proteomics data obtained from tomato fruit, skin and flesh tissue corroborating the transcriptome data, resulted in the identification of gene candidates involved in both cholesterol biosynthesis (plants) and phytosterol biosynthesis (plants). Those tomato gene candidates were used in turn to identify the corresponding homologous gene set in Nicotiana benthamiana.. Following the formation of the first product of the C4-demethylation enzyme complex the following step is carried out by a 3β-hydroxysteroid/C4-decarboxylase (3βHSD). Employing virus induced silencing (VIGS) on the Nicotiana benthamiana 3β-hydroxysteroid/C4-decarboxylase 2 encoded by 3βHSD2 showed a significantly reduction of cholesterol, but also some sterol intermediates of the phytosterol biosynthesis (plants). This result indicates the involvement of the 3βHSD encoded protein in cholesterogenesis acting as (3β,9β)-4α-demethyl-4α-carboxy-9,19-cyclolanost-3-ol 3-dehydrogenase and 4α-carboxy-5α-cholest-7-en-3β-ol 3-dehydrogenase, forming 31-norcycloartanone and lathosterone, respectively. Because of the diminished formation of phytosterol biosynthetic intermediates in 3βHSD silenced Nicotiana benthamiana plants such as campesterol, sitosterol, isofucosterol, and avenasterol it appears that the 3βHSD2 encoded protein may also act in the phytosterol biosynthesis (plants). Previous studies with VIGS silencing the 3βHSD gene in Nicotiana benthamiana had shown an accumulation of 4α-carboxy-4β,14α-dimethyl-9β,19-cyclo-5α-ergost-24(24^1)-en-3β-ol, one of the major substrates for the 3βHSD encoded protein in the phytosterol biosynthetic branch. Taking this under consideration the 3βHSD encoded protein in coordination with a different Nicotiana benthamiana sterol methyl oxidase (SMO1) may also catalyze the conversion of 4α-carboxy-4β,14α-dimethyl-9β,19-cyclo-5α-ergost-24(24^1)-en-3β-ol to cycloeucalenone and with SMO2 the catalysis of episterone from 4α-carboxy-ergosta-7,24(24^1)-dien-3β-ol and avenastenone from 4α-carboxy-stigmasta-7,24(24^1)-dien-3β-ol, respectively. Metabolic profiling of 3βHSD silenced plants indicate, that the Nicotiana benthamiana 3βHSD encoded protein overlaps steroidal pathways, and may act in both cholesterol biosynthesis (plants) and phytosterol biosynthesis (plants).
12. avenastenone + NADPH + H+ => avenasterol + NADP+ (EC 1.1.1.270; RXN-11939)
   enzyme: avenastenone reductase [Zea mays], gene not recorded (protein sterone reducatase); evidence: PMID 8031136. Note: Sterone reductase activity has been demonstrated in microsomes made from Zea mays embryos. Sterone reduction in this system is NADPH-dependent and does not occur in the presence of NADH. Enzyme inhibitor assays suggest that it is a member of the ketone reductase family of enzymes. The reduction of the 3-ketosteroid catalyzed by this enzyme is important because the resulting 3β-hydroxyl group at the C3 position appears to be essential in enabling these steroids to regulate membrane fluidity [PMID 7117516]. The maize microsomes do show some ability to catalyze the reverse (ketone-forming) reaction, but it is unclear whether that can be directly attributed to the sterone reductase enzyme.
   enzyme: avenastenone reductase [Solanum lycopersicum], encoded by SDR; evidence: PMID 25217510, 28005066, 21902244. Note: Using an combined approach of transcript co-expression of the first committed cholesterogenesis enzyme in tomato, i.e. the sterol side chain reductase 2 encoded by SSR2 as probe and proteomics data obtained from tomato fruit, skin and flesh tissue corroborating the transcriptome data, resulted in the identification of gene candidates involved in both cholesterol biosynthesis (plants) and phytosterol biosynthesis (plants). Following the formation of 31-norcycloartanone as the second product of the C4-demethylation enzyme complex the following step is carried out by a 3-oxosteroid reductase/ (SDR). Employing virus induced silencing (VIGS) on the 3-oxosteroid reductase encoded by SDR showed reduced levels of α-tomatine in both leaf and fruit tissues, and a decline in esculeoside B and cholesterol production in ripe fruits and leaves, respectively. However, SDR silencing also reduced some sterol intermediates of the phytosterol biosynthesis (plants) such as campesterol, stigmasterol, sitosterol, and isofucosterol, indicating the involvement of the SDR encoded protein also in the phytosterol biosynthesis (plants) when in a C4-demethylation complex with different sterol methyl oxidases (SMO's). Consequently the SDR encoded protein acts as a 3-oxosteroid reductase in cholesterogenesis by converting 31-norcycloartanone to 31-norcycloartanol (31-norcycloartenone reductase), and lathosterone to lathosterol (lathosterone reductase). In addition, in the biosynthetic pathway of phytosterols, the 3-oxosteroid reductase also catalyzes the conversion of cycloeucalenone to cycloeucalenol (cycloeucalenone reductase), episterone to episterol (episterone reductase) and avenastenone to avenasterol (avenastenone reductase).
13. avenasterol + 2 ferrocytochrome b5 + dioxygen + 2 H+ => 5-dehydroavenasterol + 2 ferricytochrome b5 + 2 H2O (EC 1.14.19.20; RXN-4209)
   no enzyme is linked to this step in the database
14. 5-dehydroavenasterol + NADPH + H+ => isofucosterol + NADP+ (EC 1.3.1.21; RXN-4210)
   no enzyme is linked to this step in the database
15. isofucosterol + NADPH + H+ => sitosterol + NADP+ (EC 1.3.1; RXN-20132)
   no enzyme is linked to this step in the database
16. sitosterol + a reduced [NADPH-hemoprotein reductase] + dioxygen => stigmasterol + an oxidized [NADPH-hemoprotein reductase] + 2 H2O (EC 1.14.19.41; RXN-4243)
   enzyme: C-22 sterol desaturase [Arabidopsis thaliana], encoded by CYP710A2 (AT2G34490); evidence: PMID 16531502. Note: The gene encoding the Arabidopsis thaliana protein CYP710A2 was recombinantly expressed in insect cells. Microsomal fractions were used to characterize the substrate specificity and the C-22 desaturation activity of the enzyme. The enzyme was shown to catalyze the C-22 desaturation of sitosterol and 24-epi-campesterol, but not that of campesterol. The activity of the enzyme was too low to allow for the reproducible determination of its kinetic parameters.
   enzyme: C-22 sterol desaturase [Arabidopsis thaliana], encoded by CYP710A1 (AT2G34500); evidence: PMID 16531502. Note: The gene encoding the Arabidopsis thaliana protein CYP710A2 was recombinantly expressed in insect cells. Microsomal fractions were used to characterize the substrate specificity and the C-22 desaturation activity of the enzyme. The enzyme was shown to catalyze the C-22 desaturation of sitosterol, but not that of 24-epi-campesterol or campesterol, showing a higher substrate specificity stringency that its homologue encoded by CYP710A2.
17. 24-methylidenelophenol + dioxygen + a ferrocytochrome b5 + H+ => 4α-carboxy-ergosta-7,24(24^1)-dien-3β-ol + a ferricytochrome b5 + H2O (EC 1.14.18.11; RXN-19724)
   no enzyme is linked to this step in the database
   follows step 8
18. 4α-carboxy-ergosta-7,24(24^1)-dien-3β-ol + NAD+ => episterone + NADH + CO2 (EC 1.1.1.418; RXN-11933)
   enzyme: 3β-hydroxysteroid dehydrogenase/C4-decarboxylase [Arabidopsis thaliana], encoded by AT3BETAHSD/D2 (AT2G26260); evidence: PMID 16835224. Note: The bifunctional Arabidopsis protein encoded by gene 3β-HSD/D2 was shown to complement the yeast strain erg26 deficient in Erg26p which requires ergosterol or cholesterol supplementation for viability. Note: the last seven terminal amino acids of the cloned sequence were replaced with the KKID sequence for efficient targeting of the recombinant protein to the Saccharomyces ER. The activity of the enzyme was also assessed by partial purification of the recombinant protein in the form of microsomal preparations. NAD+ was used a cofactor. A variety of substrates were assayed. It was determined that the enzyme could catalyze both the dehydrogenation and decarboxylation of a number of 3β-hydroxy-4-carboxysterols leading to the formation of their corresponding 3-oxo-C4-decarboxylated products. In addition, it was assessed that the 3-α-configuration was dehydrogenated although with a 50-fold lower activity than its 3β epimer.
   enzyme: 4α-carboxy-ergosta-7,24(24^1)-dien-3β-ol hydroxysteroid dehydrogenase / C4-decarboxylase [Arabidopsis thaliana], encoded by AT3BETAHSD/D1 (AT1G47290); evidence: PMID 16835224. Note: The bifunctional Arabidopsis protein encoded by gene 3β-HSD/D1 was shown to complement the yeast strain erg26 deficient in Erg26p which requires ergosterol or cholesterol supplementation for viability. Note: the last seven terminal amino acids of the cloned sequence were replaced with the KKID sequence for efficient targeting of the recombinant protein to the Saccharomyces ER. The activity of the enzyme was also assessed by partial purification of the recombinant protein in the form of microsomal preparations. NAD+ was used a cofactor. A variety of substrates were assayed. It was determined that the enzyme could catalyze both the dehydrogenation and decarboxylation of a number of 3β-hydroxy-4-carboxysterols leading to the formation of their corresponding 3-oxo-C4-decarboxylated products. In addition, it was assessed that the 3-α-configuration was dehydrogenated although with a 50-fold lower activity than its 3β epimer.
   enzyme: 4α-carboxy-ergosta-7,24(24^1)-dien-3β-ol 3-dehydrogenase [Solanum lycopersicum], encoded by 3βHSD-2 (101256443); located in endoplasmic reticulum membrane; evidence: PMID 25217510, 28005066, 21902244. Note: Using an combined approach of transcript co-expression of the first committed cholesterogenesis enzyme in tomato, i.e. the sterol side chain reductase 2 encoded by SSR2 as probe and proteomics data obtained from tomato fruit, skin and flesh tissue corroborating the transcriptome data, resulted in the identification of gene candidates involved in both cholesterol biosynthesis (plants) and phytosterol biosynthesis (plants). Following the formation of 4α,14α-dimethyl-cholesta-8-enol as the first product of the C4-demethylation enzyme complex the following step is carried out by a 3β-hydroxysteroid/C4-decarboxylase 2 (3βHSD2). Employing virus induced silencing (VIGS) on the 3β-hydroxysteroid/C4-decarboxylase 2 encoded by 3βHSD2 showed a significantly reduction of cholesterol and one of the prevalent steroidal glycoalkaloids in ripe tomato fruits, i.e. esculeoside B, but also some sterol intermediates of the phytosterol biosynthesis (plants). This result indicates the involvement of the 3βHSD2 encoded protein in cholesterogenesis acting as (3β,9β)-4α-demethyl-4α-carboxy-9,19-cyclolanost-3-ol 3-dehydrogenase and 4α-carboxy-5α-cholest-7-en-3β-ol 3-dehydrogenase, forming 31-norcycloartanone and lathosterone, respectively. Because of the diminished formation of phytosterol biosynthetic intermediates in 3βHSD2 silenced tomato plants such as sitosterol, isofucosterol, and avenasterol it appears that the 3βHSD2 encoded protein may also act in the phytosterol biosynthesis (plants). Taking this under consideration the 3βHSD2 encoded protein in coordination with a different tomato sterol methyl oxidase (SMO1) may also catalyze the conversion of 4α-carboxy-4β,14α-dimethyl-9β,19-cyclo-5α-ergost-24(24^1)-en-3β-ol to cycloeucalenone and with SMO2 the catalysis of episterone from 4α-carboxy-ergosta-7,24(24^1)-dien-3β-ol and avenastenone from 4α-carboxy-stigmasta-7,24(24^1)-dien-3β-ol, respectively. The tomato genome contains two 3β-hydroxysteroid/C4-decarboxylases encoded by 3βHSD1 and 2 which are grouped in different clades of the phylogenetic tree. Metabolic profiling of 3βHSD silenced plants indicate, that the two proteins overlap steroidal pathways, but act primarily either in cholesterol biosynthesis (plants) (3βHSD2) or phytosterol biosynthesis (plants) (3βHSD1).
   enzyme: 4α-carboxy-ergosta-7,24(24^1)-dien-3β-ol 3-dehydrogenase [Nicotiana benthamiana], encoded by 3βHSD; evidence: PMID 25217510, 28005066, 21902244, 16835224. Note: Using an combined approach of transcript co-expression of the first committed cholesterogenesis enzyme in tomato, i.e. the sterol side chain reductase 2 encoded by SSR2 as probe and proteomics data obtained from tomato fruit, skin and flesh tissue corroborating the transcriptome data, resulted in the identification of gene candidates involved in both cholesterol biosynthesis (plants) and phytosterol biosynthesis (plants). Those tomato gene candidates were used in turn to identify the corresponding homologous gene set in Nicotiana benthamiana.. Following the formation of the first product of the C4-demethylation enzyme complex the following step is carried out by a 3β-hydroxysteroid/C4-decarboxylase (3βHSD). Employing virus induced silencing (VIGS) on the Nicotiana benthamiana 3β-hydroxysteroid/C4-decarboxylase 2 encoded by 3βHSD2 showed a significantly reduction of cholesterol, but also some sterol intermediates of the phytosterol biosynthesis (plants). This result indicates the involvement of the 3βHSD encoded protein in cholesterogenesis acting as (3β,9β)-4α-demethyl-4α-carboxy-9,19-cyclolanost-3-ol 3-dehydrogenase and 4α-carboxy-5α-cholest-7-en-3β-ol 3-dehydrogenase, forming 31-norcycloartanone and lathosterone, respectively. Because of the diminished formation of phytosterol biosynthetic intermediates in 3βHSD silenced Nicotiana benthamiana plants such as campesterol, sitosterol, isofucosterol, and avenasterol it appears that the 3βHSD2 encoded protein may also act in the phytosterol biosynthesis (plants). Previous studies with VIGS silencing the 3βHSD gene in Nicotiana benthamiana had shown an accumulation of 4α-carboxy-4β,14α-dimethyl-9β,19-cyclo-5α-ergost-24(24^1)-en-3β-ol, one of the major substrates for the 3βHSD encoded protein in the phytosterol biosynthetic branch. Taking this under consideration the 3βHSD encoded protein in coordination with a different Nicotiana benthamiana sterol methyl oxidase (SMO1) may also catalyze the conversion of 4α-carboxy-4β,14α-dimethyl-9β,19-cyclo-5α-ergost-24(24^1)-en-3β-ol to cycloeucalenone and with SMO2 the catalysis of episterone from 4α-carboxy-ergosta-7,24(24^1)-dien-3β-ol and avenastenone from 4α-carboxy-stigmasta-7,24(24^1)-dien-3β-ol, respectively. Metabolic profiling of 3βHSD silenced plants indicate, that the Nicotiana benthamiana 3βHSD encoded protein overlaps steroidal pathways, and may act in both cholesterol biosynthesis (plants) and phytosterol biosynthesis (plants).
19. episterone + NADPH + H+ => episterol + NADP+ (EC 1.1.1; RXN-11934)
   enzyme: episterone reductase [Solanum lycopersicum], encoded by SDR; evidence: PMID 25217510, 28005066, 21902244. Note: Using an combined approach of transcript co-expression of the first committed cholesterogenesis enzyme in tomato, i.e. the sterol side chain reductase 2 encoded by SSR2 as probe and proteomics data obtained from tomato fruit, skin and flesh tissue corroborating the transcriptome data, resulted in the identification of gene candidates involved in both cholesterol biosynthesis (plants) and phytosterol biosynthesis (plants). Following the formation of 31-norcycloartanone as the second product of the C4-demethylation enzyme complex the following step is carried out by a 3-oxosteroid reductase/ (SDR). Employing virus induced silencing (VIGS) on the 3-oxosteroid reductase encoded by SDR showed reduced levels of α-tomatine in both leaf and fruit tissues, and a decline in esculeoside B and cholesterol production in ripe fruits and leaves, respectively. However, SDR silencing also reduced some sterol intermediates of the phytosterol biosynthesis (plants) such as campesterol, stigmasterol, sitosterol, and isofucosterol, indicating the involvement of the SDR encoded protein also in the phytosterol biosynthesis (plants) when in a C4-demethylation complex with different sterol methyl oxidases (SMO's). Consequently the SDR encoded protein acts as a 3-oxosteroid reductase in cholesterogenesis by converting 31-norcycloartanone to 31-norcycloartanol (31-norcycloartenone reductase), and lathosterone to lathosterol (lathosterone reductase). In addition, in the biosynthetic pathway of phytosterols, the 3-oxosteroid reductase also catalyzes the conversion of cycloeucalenone to cycloeucalenol (cycloeucalenone reductase), episterone to episterol (episterone reductase) and avenastenone to avenasterol (avenastenone reductase).
20. episterol + dioxygen + 2 ferrocytochrome b5 + 2 H+ => ergosta-5,7,24(28)-trien-3β-ol + 2 H2O + 2 ferricytochrome b5 (EC 1.14.19.20; RXN3O-218)
   enzyme: episterol C-5 desaturase [Chlamydomonas reinhardtii], encoded by ERG3; evidence: PMID 20084111, 22591742. Note: ERG3 (CrERG3 in Chlamydomonas reinhardtii) is a sterol C-5 desaturase that introduces a double bond in the B ring of the sterol backbone. Based on functional complementation of a yeast erg3Δ mutant, CrERG3 was originally believed to act on episterol. However, based on radiotracer experiments in Chlamydomonas reinhardtii it seems more likely that CrERG3 acts on ergost-7-enol and poriferst-7-enol, two intermediate compounds in the algal ergosterol biosynthesis and 7-dehydroporiferasterol biosynthesis pathways. These two compounds are important components of Chlamydomonas cell membranes. The hypothesized differences in the substrate preferences of ScERG3 and CrERG3 may explain the incomplete complementation that was observed, but further experiments will be required to determing the in vivo substrates of CrERG3.
   enzyme: Δ7-sterol-C5-desaturase [Arabidopsis thaliana], encoded by DWF7 (AT3G02580)
21. ergosta-5,7,24(28)-trien-3β-ol + NADPH + H+ => chalinasterol + NADP+ (EC 1.3.1.21; RXN-707)
   enzyme: 5-dehydroepisterol Δ7 reductase [Arabidopsis thaliana], encoded by DWF5 (AT1G50430); evidence: PMID 10758495, 8631902. Note: Mutant Arabidopsis plants with lesions in the DWF5 gene were shown to be deficient in the Δ7 reduction step converting 5-dehydroepisterol to 24-methylenecholesterol. When expressed into yeast, the DWF5 gene was shown to encode a sterol Δ7 reductase which, whilst being highly specific for the Δ7-bond reduction in a Δ5,7 structure, can tolerate a large variety of sterol side chains. It was emphasized that this enzymes lacks any Δ8-, Δ14-, Δ24(25)-, or Δ24(28)-reductase activities. It was also noted that the yeast strains encoding DWF5 were highly resistant to the antifungal polyene drug nystatin (up to 80 μg/ml compared to 2 μg/ml for the parental strain).
22. chalinasterol + NADPH + H+ => 24-epi-campesterol + NADP+ (EC 1.3.1.71; RXN-22207)
   no enzyme is linked to this step in the database
23. 24-epi-campesterol + a reduced [NADPH-hemoprotein reductase] + dioxygen => brassicasterol + an oxidized [NADPH-hemoprotein reductase] + H2O (EC 1.14.19.41; RXN-8352)
   enzyme: C-22 sterol desaturase [Arabidopsis thaliana], encoded by CYP710A2 (AT2G34490); evidence: PMID 16531502. Note: The gene encoding the Arabidopsis thaliana protein CYP710A2 was recombinantly expressed in insect cells. Microsomal fractions were used to characterize the substrate specificity and the C-22 desaturation activity of the enzyme. The enzyme was shown to catalyze the C-22 desaturation of sitosterol and 24-epi-campesterol, but not that of campesterol. The activity of the enzyme was too low to allow for the reproducible determination of its kinetic parameters.
24. chalinasterol + NADPH + H+ => campesterol + NADP+ (EC 1.3.1; RXN-20131)
   no enzyme is linked to this step in the database
   follows step 21
25. campesterol + NADP+ => H+ + crinosterol + NADPH (EC 1.3.1; RXN-4242)
   no enzyme is linked to this step in the database

Genes (24): SMT1, AT3BETAHSD/D2, AT3BETAHSD/D1, 3βHSD-2, 3βHSD, SDR, CPI, CPI1, CYP51G1, OBT14DM, C14-R, FK, HYD1, 8,7 SI, AF042332, G-11790, SMT2-1, OJ1119_B04, SMT3, CYP710A2, CYP710A1, ERG3, DWF7, DWF5
